Type: protein
Organism: Homo sapiens

Curated causal relations that act on it:
1. ABL1 (Tyrosine-protein kinase ABL1) up-regulates the activity of [this protein] by phosphorylation at Tyr136 (GIAVPDVySACKRFE).
  Evidence (PMID 34838714; in vitro): We show that [this protein] activity is promoted by phosphorylation on Tyrosine 136 via multiple kinases. [this protein] Y136 is phosphorylated by multiple different kinases including all members of the Src family. Depletion of multiple different kinases led to a partial reduction in [this protein](Y136) phosphorylation. These included members of the Src family (Src, Yes1, FGR, and the related Abl1), and of the FAK, EPHA, FGFR, and VEGFR families (Figure 2B), suggesting phosphorylation of [this protein] on Y136 by multiple different kinases. In vitro kinase assays revealed that all the members of the Src family, as well as Epha5 and VEGFR3, can efficiently phosphorylate recombinant [this protein] on Y136 (Figure 2C–D).
2. CAMK2A (Calcium/calmodulin-dependent protein kinase type II subunit alpha) up-regulates the activity of [this protein] by phosphorylation at Thr107 (ELTHNWGtEDDETQS).
  Evidence (PMID 32966793; in vitro): This study is able to show that a phosphorylation of threonine-107 (T107) in the (rate-limiting) Glyoxalase 1 ([this protein]) protein, mediated by Ca2+/calmodulin-dependent kinase II delta (CamKIIδ), is associated with elevated catalytic efficiency of [this protein] (lower KM; higher Vmax).
3. EPHA5 (Ephrin type-A receptor 5) up-regulates the activity of [this protein] by phosphorylation at Tyr136 (GIAVPDVySACKRFE).
  Evidence (PMID 34838714; in vitro): We show that [this protein] activity is promoted by phosphorylation on Tyrosine 136 via multiple kinases. [this protein] Y136 is phosphorylated by multiple different kinases including all members of the Src family. Depletion of multiple different kinases led to a partial reduction in [this protein](Y136) phosphorylation. These included members of the Src family (Src, Yes1, FGR, and the related Abl1), and of the FAK, EPHA, FGFR, and VEGFR families (Figure 2B), suggesting phosphorylation of [this protein] on Y136 by multiple different kinases. In vitro kinase assays revealed that all the members of the Src family, as well as Epha5 and VEGFR3, can efficiently phosphorylate recombinant [this protein] on Y136 (Figure 2C–D).
4. FGFR2 (Fibroblast growth factor receptor 2) up-regulates the activity of [this protein] by phosphorylation at Tyr136 (GIAVPDVySACKRFE).
  Evidence (PMID 34838714; in vitro): We show that [this protein] activity is promoted by phosphorylation on Tyrosine 136 via multiple kinases. [this protein] Y136 is phosphorylated by multiple different kinases including all members of the Src family. Depletion of multiple different kinases led to a partial reduction in [this protein](Y136) phosphorylation. These included members of the Src family (Src, Yes1, FGR, and the related Abl1), and of the FAK, EPHA, FGFR, and VEGFR families (Figure 2B), suggesting phosphorylation of [this protein] on Y136 by multiple different kinases. In vitro kinase assays revealed that all the members of the Src family, as well as Epha5 and VEGFR3, can efficiently phosphorylate recombinant [this protein] on Y136 (Figure 2C–D).
5. FGFR3 (Fibroblast growth factor receptor 3) up-regulates the activity of [this protein] by phosphorylation at Tyr136 (GIAVPDVySACKRFE).
  Evidence (PMID 34838714; in vitro): We show that [this protein] activity is promoted by phosphorylation on Tyrosine 136 via multiple kinases. [this protein] Y136 is phosphorylated by multiple different kinases including all members of the Src family. Depletion of multiple different kinases led to a partial reduction in [this protein](Y136) phosphorylation. These included members of the Src family (Src, Yes1, FGR, and the related Abl1), and of the FAK, EPHA, FGFR, and VEGFR families (Figure 2B), suggesting phosphorylation of [this protein] on Y136 by multiple different kinases. In vitro kinase assays revealed that all the members of the Src family, as well as Epha5 and VEGFR3, can efficiently phosphorylate recombinant [this protein] on Y136 (Figure 2C–D).
6. FGFR4 (Fibroblast growth factor receptor 4) up-regulates the activity of [this protein] by phosphorylation at Tyr136 (GIAVPDVySACKRFE).
  Evidence (PMID 34838714; in vitro): We show that [this protein] activity is promoted by phosphorylation on Tyrosine 136 via multiple kinases. [this protein] Y136 is phosphorylated by multiple different kinases including all members of the Src family. Depletion of multiple different kinases led to a partial reduction in [this protein](Y136) phosphorylation. These included members of the Src family (Src, Yes1, FGR, and the related Abl1), and of the FAK, EPHA, FGFR, and VEGFR families (Figure 2B), suggesting phosphorylation of [this protein] on Y136 by multiple different kinases. In vitro kinase assays revealed that all the members of the Src family, as well as Epha5 and VEGFR3, can efficiently phosphorylate recombinant [this protein] on Y136 (Figure 2C–D).
7. FGR (Tyrosine-protein kinase Fgr) up-regulates the activity of [this protein] by phosphorylation at Tyr136 (GIAVPDVySACKRFE).
  Evidence (PMID 34838714; in vitro): We show that [this protein] activity is promoted by phosphorylation on Tyrosine 136 via multiple kinases. [this protein] Y136 is phosphorylated by multiple different kinases including all members of the Src family. Depletion of multiple different kinases led to a partial reduction in [this protein](Y136) phosphorylation. These included members of the Src family (Src, Yes1, FGR, and the related Abl1), and of the FAK, EPHA, FGFR, and VEGFR families (Figure 2B), suggesting phosphorylation of [this protein] on Y136 by multiple different kinases. In vitro kinase assays revealed that all the members of the Src family, as well as Epha5 and VEGFR3, can efficiently phosphorylate recombinant [this protein] on Y136 (Figure 2C–D).
8. FLT1 (Vascular endothelial growth factor receptor 1) up-regulates the activity of [this protein] by phosphorylation at Tyr136 (GIAVPDVySACKRFE).
  Evidence (PMID 34838714; in vitro): We show that [this protein] activity is promoted by phosphorylation on Tyrosine 136 via multiple kinases. [this protein] Y136 is phosphorylated by multiple different kinases including all members of the Src family. Depletion of multiple different kinases led to a partial reduction in [this protein](Y136) phosphorylation. These included members of the Src family (Src, Yes1, FGR, and the related Abl1), and of the FAK, EPHA, FGFR, and VEGFR families (Figure 2B), suggesting phosphorylation of [this protein] on Y136 by multiple different kinases. In vitro kinase assays revealed that all the members of the Src family, as well as Epha5 and VEGFR3, can efficiently phosphorylate recombinant [this protein] on Y136 (Figure 2C–D).
9. FLT4 (Vascular endothelial growth factor receptor 3) up-regulates the activity of [this protein] by phosphorylation at Tyr136 (GIAVPDVySACKRFE).
  Evidence (PMID 34838714; in vitro): We show that [this protein] activity is promoted by phosphorylation on Tyrosine 136 via multiple kinases. [this protein] Y136 is phosphorylated by multiple different kinases including all members of the Src family. Depletion of multiple different kinases led to a partial reduction in [this protein](Y136) phosphorylation. These included members of the Src family (Src, Yes1, FGR, and the related Abl1), and of the FAK, EPHA, FGFR, and VEGFR families (Figure 2B), suggesting phosphorylation of [this protein] on Y136 by multiple different kinases. In vitro kinase assays revealed that all the members of the Src family, as well as Epha5 and VEGFR3, can efficiently phosphorylate recombinant [this protein] on Y136 (Figure 2C–D).
10. LYN (Tyrosine-protein kinase Lyn) up-regulates the activity of [this protein] by phosphorylation at Tyr136 (GIAVPDVySACKRFE).
  Evidence (PMID 34838714; in vitro): We show that [this protein] activity is promoted by phosphorylation on Tyrosine 136 via multiple kinases. [this protein] Y136 is phosphorylated by multiple different kinases including all members of the Src family. Depletion of multiple different kinases led to a partial reduction in [this protein](Y136) phosphorylation. These included members of the Src family (Src, Yes1, FGR, and the related Abl1), and of the FAK, EPHA, FGFR, and VEGFR families (Figure 2B), suggesting phosphorylation of [this protein] on Y136 by multiple different kinases. In vitro kinase assays revealed that all the members of the Src family, as well as Epha5 and VEGFR3, can efficiently phosphorylate recombinant [this protein] on Y136 (Figure 2C–D).
11. SRC (Proto-oncogene tyrosine-protein kinase Src) up-regulates the activity of [this protein] by phosphorylation at Tyr136 (GIAVPDVySACKRFE).
  Evidence (PMID 34838714; in vitro): We show that [this protein] activity is promoted by phosphorylation on Tyrosine 136 via multiple kinases. [this protein] Y136 is phosphorylated by multiple different kinases including all members of the Src family. Depletion of multiple different kinases led to a partial reduction in [this protein](Y136) phosphorylation. These included members of the Src family (Src, Yes1, FGR, and the related Abl1), and of the FAK, EPHA, FGFR, and VEGFR families (Figure 2B), suggesting phosphorylation of [this protein] on Y136 by multiple different kinases. In vitro kinase assays revealed that all the members of the Src family, as well as Epha5 and VEGFR3, can efficiently phosphorylate recombinant [this protein] on Y136 (Figure 2C–D).
12. YES1 (Tyrosine-protein kinase Yes) up-regulates the activity of [this protein] by phosphorylation at Tyr136 (GIAVPDVySACKRFE).
  Evidence (PMID 34838714; in vitro): We show that [this protein] activity is promoted by phosphorylation on Tyrosine 136 via multiple kinases. [this protein] Y136 is phosphorylated by multiple different kinases including all members of the Src family. Depletion of multiple different kinases led to a partial reduction in [this protein](Y136) phosphorylation. These included members of the Src family (Src, Yes1, FGR, and the related Abl1), and of the FAK, EPHA, FGFR, and VEGFR families (Figure 2B), suggesting phosphorylation of [this protein] on Y136 by multiple different kinases. In vitro kinase assays revealed that all the members of the Src family, as well as Epha5 and VEGFR3, can efficiently phosphorylate recombinant [this protein] on Y136 (Figure 2C–D).

Regulated entity: GLO1
Identifier: Q04760
Protein name: Lactoylglutathione lyase